IL2: pathway-derived functional interactions
Reactome functional interaction network. Organism: Homo sapiens.

- IL2 acts on [activation, catalysis] HRAS, KRAS, NRAS.
- IL2 acts on [activation, same complex, shared input] GRB2, IRS1, MAPK1, MAPK3, PIK3CA, PIK3R1, SHC1, STAT5A, STAT5B.
- IL2 acts on [activation, same reaction] MAP2K1, MAP2K2, MAPK14.
- IL2 acts on [activation] AKT1, CBL, CRKL, IKZF3, MAPK11, MAPK8, MAPK9, MTOR, PRKCB, PRKCE, PRKCZ, PTGES3, RPS6KB1, SGMS1, SMPD1, STAT1, STAT3, TERT, UGCG.
- IL2 acts on and is acted on by [activation] RHOA.
- IL2 acts on and is inhibited (-) by [activation, inhibition, same complex, shared input] PTPN11.
- IL2 acts on and is inhibited (-) by [activation, inhibition, same reaction] SOCS3.
- IL2 acts on and is inhibited (-) by [activation, inhibition] DOK2, SOCS1, TGFB1.
- IL2 is acted on by [activation] B2M, CD247, CD3D, CD3E, CD3G, CD8A, CD8B, HLA-A, TRAV3, TRB.
- IL2 is acted on by [expression control] CREB1, CREM, EGR1, EGR4, ETS1, ETS2, FOS, NFKB1, POU2F1, POU2F2, REL, RELA, SP1.
- IL2 is functionally linked, without direction, to [same complex, same reaction, shared input] JAK2.
- IL2 is functionally linked, without direction, to [same complex, shared input] FYN, GAB2, IL2RA, INPP5D, INPPL1, IRS2, PIK3CB, PIK3CD, PTK2B, SOS1, STAM, STAM2, SYK.
- IL2 is functionally linked, without direction, to [same complex] PTPN6.
- IL2 is functionally linked, without direction, to [same reaction] IL12A, IL12B, IL12RB1, IL12RB2, IL18, IL18R1, IL18RAP, IL23A, IL23R, RAF1, STAT4, TBX21, TYK2.
- IL2 is inhibited by (-) [inhibition, same complex, shared input] IL2RB, IL2RG, JAK1, JAK3, LCK.
- IL2 is inhibited by (-) [inhibition] CISH, RASA1.